Ortholog: chitin disaccharide deacetylase
KEGG ortholog K18454
Symbol: deaA
EC: 3.5.1.105

## Functional classification
* KEGG Orthology (KO) > Not Included in Pathway or Brite > Unclassified: metabolism > Enzymes with EC numbers
* Enzymes > 3. Hydrolases > 3.5  Acting on carbon-nitrogen bonds, other than peptide bonds > 3.5.1  In linear amides > 3.5.1.105  chitin disaccharide deacetylase

## Cross-references
* COG: COG0726 COG3979
* GO: 0036311

## References
* Ohishi K et al. Cloning and sequencing of the deacetylase gene from Vibrio alginolyticus H-8. J Biosci Bioeng 90:561-3 (2000) doi:10.1016/S1389-1723(01)80041-4
